L-valine biosynthesis in Burkholderia pseudomallei (strain 1710b)

Class: Amino-acid biosynthesis

Sub-pathway: L-valine from pyruvate
Step 2 of 4: Ketol-acid reductoisomerase (NADP(+)), gene ilvC (BURPS1710b_1421), UniProt Q3JUC2, EC 1.1.1.86
  (2R)-2,3-dihydroxy-3-methylbutanoate + NADP(+) = (2S)-2-acetolactate + NADPH + H(+) [RHEA:22068]
  (2R,3R)-2,3-dihydroxy-3-methylpentanoate + NADP(+) = (S)-2-ethyl-2-hydroxy-3-oxobutanoate + NADPH + H(+) [RHEA:13493]
  Cofactors: Mg(2+)
  Function: Involved in the biosynthesis of branched-chain amino acids (BCAA). Catalyzes an alkyl-migration followed by a ketol-acid reduction of (S)-2-acetolactate (S2AL) to yield (R)-2,3-dihydroxy-isovalerate. In the isomerase reaction, S2AL is rearranged via a Mg-dependent methyl migration to produce 3-hydroxy-3-methyl-2-ketobutyrate (HMKB). In the reductase reaction, this 2-ketoacid undergoes a metal-dependent reduction by NADPH to yield (R)-2,3-dihydroxy-isovalerate.
  Evidence for the pathway: by sequence model
Step 3 of 4: Dihydroxy-acid dehydratase, gene ilvD (BURPS1710b_1180), UniProt Q3JV12, EC 4.2.1.9
  (2R)-2,3-dihydroxy-3-methylbutanoate => 3-methyl-2-oxobutanoate + H2O [RHEA:24809]
  (2R,3R)-2,3-dihydroxy-3-methylpentanoate => (S)-3-methyl-2-oxopentanoate + H2O [RHEA:27694]
  Cofactors: [2Fe-2S] cluster, Mg(2+)
  Evidence for the pathway: by sequence model
